Pathway: L-lysine biosynthesis via DAP pathway
Organism: Chlamydia pneumoniae (Chlamydophila pneumoniae)

Class: Amino-acid biosynthesis

Sub-pathway: (S)-tetrahydrodipicolinate from L-aspartate
Step 1 of 4: Aspartokinase, gene lysC (CPn_1049), UniProt Q9Z6L0, EC 2.7.2.4
  L-aspartate + ATP = 4-phospho-L-aspartate + ADP [RHEA:23776]
Step 3 of 4: 4-hydroxy-tetrahydrodipicolinate synthase, gene dapA (CPn_1050), UniProt Q9Z6K9, EC 4.3.3.7
  L-aspartate 4-semialdehyde + pyruvate = (2S,4S)-4-hydroxy-2,3,4,5-tetrahydrodipicolinate + H2O + H(+) [RHEA:34171]
  Location: Cytoplasm
  Function: Catalyzes the condensation of (S)-aspartate-beta-semialdehyde [(S)-ASA] and pyruvate to 4-hydroxy-tetrahydrodipicolinate (HTPA).
  Evidence for the pathway: by sequence model
Step 4 of 4: 4-hydroxy-tetrahydrodipicolinate reductase, gene dapB (CPn_1047), UniProt Q9Z6L2, EC 1.17.1.8
  (S)-2,3,4,5-tetrahydrodipicolinate + NAD(+) + H2O = (2S,4S)-4-hydroxy-2,3,4,5-tetrahydrodipicolinate + NADH + H(+) [RHEA:35323]
  (S)-2,3,4,5-tetrahydrodipicolinate + NADP(+) + H2O = (2S,4S)-4-hydroxy-2,3,4,5-tetrahydrodipicolinate + NADPH + H(+) [RHEA:35331]
  Location: Cytoplasm
  Function: Catalyzes the conversion of 4-hydroxy-tetrahydrodipicolinate (HTPA) to tetrahydrodipicolinate.
  Evidence for the pathway: by sequence model

Sub-pathway: LL-2,6-diaminopimelate from (S)-tetrahydrodipicolinate (aminotransferase route)
Step 1 of 1: LL-diaminopimelate aminotransferase, gene dapL (CPn_0495), UniProt Q9Z856, EC 2.6.1.83
  (2S,6S)-2,6-diaminopimelate + 2-oxoglutarate = (S)-2,3,4,5-tetrahydrodipicolinate + L-glutamate + H2O + H(+) [RHEA:23988]
  Cofactors: pyridoxal 5'-phosphate
  Function: Involved in the synthesis of meso-diaminopimelate (m-DAP or DL-DAP), required for both lysine and peptidoglycan biosynthesis. Catalyzes the direct conversion of tetrahydrodipicolinate to LL-diaminopimelate.
  Evidence for the pathway: by sequence model

Sub-pathway: DL-2,6-diaminopimelate from LL-2,6-diaminopimelate
Step 1 of 1: Diaminopimelate epimerase, gene dapF (CPn_0519), UniProt Q9Z833, EC 5.1.1.7
  (2S,6S)-2,6-diaminopimelate = meso-2,6-diaminopimelate [RHEA:15393]
  Location: Cytoplasm
  Evidence for the pathway: by sequence model
